Pathway: tRNA-queuosine biosynthesis
Organism: Prochlorococcus marinus (strain NATL1A)

Class: tRNA modification

Member: S-adenosylmethionine:tRNA ribosyltransferase-isomerase, gene queA (NATL1_04571), UniProt A2C0L1, EC 2.4.99.17
  7-aminomethyl-7-carbaguanosine(34) in tRNA + S-adenosyl-L-methionine = epoxyqueuosine(34) in tRNA + adenine + L-methionine + 2 H(+) [RHEA:32155]
  Location: Cytoplasm
  Evidence for the pathway: by sequence model
